Organism: Acidovorax ebreus (strain TPSY) (Diaphorobacter sp. (strain TPSY))

Sub-pathway: D-glyceraldehyde 3-phosphate and beta-D-fructose 6-phosphate from D-ribose 5-phosphate and D-xylulose 5-phosphate (non-oxidative stage)
Step 2 of 3: Transaldolase, gene tal (Dtpsy_0674), UniProt B9MDC2, EC 2.2.1.2
  D-sedoheptulose 7-phosphate + D-glyceraldehyde 3-phosphate = D-erythrose 4-phosphate + beta-D-fructose 6-phosphate [RHEA:17053]
  Location: Cytoplasm
  Evidence for the pathway: by sequence model

Pathway: pentose phosphate pathway (carbohydrate degradation) in Acidovorax ebreus (strain TPSY) (Diaphorobacter sp. (strain TPSY)).
